Regulated operon: yfjQ
Species: Bacillus subtilis 168
Database: DBTBS 4.1

Genes
Genes Synonyms Direction Genome position Function COG ID
yfjQ
- 871347..872306 COG0598P

Operon evidence: Northern blotting
Reference: BSORF

Promoters

No Data

Terminator

Terminator sequence Absolute position Position from stop codon Free energy [kcal/mol] Downstream of
AATGAGGACAGCGAGCAGCTGTTCTTTTTTGTTGTAAGC
     >>>>>>>     <<<<<<<
871328..871346
1..19
-11.4
yfjQ
